Pathway figure: An optimal subnetwork of MAPK pathway inferred by Banjo
Paper: A novel procedure for statistical inference and verification of gene regulatory subnetwork. Haijun Gong, et al. BMC Bioinformatics. 2015;16(Suppl 7):S7-S7. PMC4423581, F5
Automatic matches of the figure's words to Homo sapiens gene names (unchecked): FAR1

Caption: An optimal subnetwork of MAPK pathway inferred by Banjo. The optimal network is inferred based on i2 interval discretization method. The directed and circlehead arrows represent activation and inhibition respectively, the value on each edge is influence score or weight describing the interaction between two nodes.
